putative periplasmic solute-binding protein
KEGG ortholog K07083
